Reaction: Palmitoyl-CoA + L-Carnitine <-> Coenzyme A + L-Palmitoylcarnitine (SABIO-RK) (part 1 of 2)

Canis familiaris: carnitine O-palmitoyltransferase (EC 2.3.1.21).
  L-Carnitine + Palmitoyl-CoA => L-Palmitoylcarnitine + Coenzyme A; rate law Michaelis-Menten; pH 7.4, 30 °C; Km(L-Carnitine) 0.000627 ± 9e-05 M, concentration(L-Carnitine) 0 to 0.0004 M, concentration(Palmitoyl-CoA) 5e-05 M, concentration(unknown compound) 0.2 to 0.5 mg/ml
  Palmitoyl-CoA + L-Carnitine => L-Palmitoylcarnitine + Coenzyme A; rate law Michaelis-Menten; pH 7.4, 30 °C; concentration(Palmitoyl-CoA) 5e-05 M, Km(L-Carnitine) 0.000695 ± 8.8e-05 M, concentration(L-Carnitine) 0 to 0.0004 M, concentration(unknown compound) 0.2 to 0.5 mg/ml
  Palmitoyl-CoA + L-Carnitine => L-Palmitoylcarnitine + Coenzyme A; rate law Michaelis-Menten; pH 7.4, 30 °C; concentration(unknown compound) 0.2 to 0.5 mg/ml, concentration(L-Carnitine) 2.5e-05 to 0.003 M, concentration(Palmitoyl-CoA) 5e-05 M, Km(L-Carnitine) 0.00075 M
  Palmitoyl-CoA + L-Carnitine => Coenzyme A + L-Palmitoylcarnitine; rate law Michaelis-Menten; pH 7.4, 30 °C; Km(L-Carnitine) 0.00072 M, concentration(L-Carnitine) 2.5e-05 to 0.003 M, concentration(Palmitoyl-CoA) 5e-05 M, concentration(unknown compound) 0.2 to 0.5 mg/ml
Cavia porcellus: carnitine O-palmitoyltransferase (EC 2.3.1.21).
  L-Carnitine + Palmitoyl-CoA => Coenzyme A + L-Palmitoylcarnitine; rate law Michaelis-Menten; pH 7.4, 30 °C; concentration(unknown compound) 0.2 to 0.5 mg/ml, Km(L-Carnitine) 0.000311 ± 3.2e-05 M, concentration(L-Carnitine) 0 to 0.0004 M, concentration(Palmitoyl-CoA) 5e-05 M
Homo sapiens: carnitine O-palmitoyltransferase (EC 2.3.1.21).
  L-Carnitine + Palmitoyl-CoA => Coenzyme A + L-Palmitoylcarnitine; recombinant; pH 7, 30 °C; Km(L-Carnitine) 0.0008242 ± 8.2e-06 M, concentration(L-Carnitine) 0.0001 to 0.004 M, concentration(Palmitoyl-CoA) 0.0001 M, Vmax 5.667e-08 ± 5e-09 mol s^-1 g^-1
  Palmitoyl-CoA + L-Carnitine => Coenzyme A + L-Palmitoylcarnitine; recombinant; pH 7, 30 °C; concentration(Palmitoyl-CoA) 1.25e-05 to 0.0004 M, concentration(L-Carnitine) 0.001 M, Vmax 2.917e-07 ± 8.333e-09 mol s^-1 g^-1, Km(Palmitoyl-CoA) 7.3e-05 ± 3.1e-06 M
  L-Carnitine + Palmitoyl-CoA => L-Palmitoylcarnitine + Coenzyme A; rate law Michaelis-Menten; pH 7.4, 30 °C; concentration(Palmitoyl-CoA) 5e-05 M, concentration(L-Carnitine) 0 to 0.0004 M, Km(L-Carnitine) 4e-05 M, concentration(unknown compound) 0.2 to 0.5 mg/ml
  Palmitoyl-CoA + L-Carnitine => Coenzyme A + L-Palmitoylcarnitine; rate law Michaelis-Menten; pH 7.4, 30 °C; concentration(unknown compound) 0.2 to 0.5 mg/ml, concentration(L-Carnitine) 0 to 0.0004 M, Km(L-Carnitine) 3.9e-05 M, concentration(Palmitoyl-CoA) 5e-05 M
  L-Carnitine + Palmitoyl-CoA => Coenzyme A + L-Palmitoylcarnitine; rate law Michaelis-Menten; pH 7.4, 30 °C; concentration(Palmitoyl-CoA) 5e-05 M, concentration(L-Carnitine) 0 to 0.0004 M, concentration(unknown compound) 0.2 to 0.5 mg/ml, Km(L-Carnitine) 0.00048 M
  Palmitoyl-CoA + L-Carnitine => Coenzyme A + L-Palmitoylcarnitine; rate law Michaelis-Menten; recombinant; pH 7, 30 °C; concentration(L-Carnitine) 0 to 0.002 M, Vmax 2.167e-08 mol s^-1 g^-1, Km(L-Carnitine) 0.000666 M
  Palmitoyl-CoA + L-Carnitine => L-Palmitoylcarnitine + Coenzyme A; rate law Biphasic; recombinant; pH 7, 30 °C; Km(Palmitoyl-CoA) 4.2e-05 M, Vmax 2.4e-08 mol s^-1 g^-1, concentration(Palmitoyl-CoA) 0 to 0.0001 M
Homo sapiens: carnitine O-palmitoyltransferase (EC 2.3.1.21), CPT1B (Q92523). Source: Functional studies of yeast-expressed human heart muscle carnitine palmitoyltransferase I (PMID 9344464).
  L-Carnitine + Palmitoyl-CoA => L-Palmitoylcarnitine + Coenzyme A; tissue heart muscle; inhibited by Malonyl-CoA
  values for wildtype, pH 7.0, 30.0 °C: Km(L-Carnitine) 0.000666 M, Km(Palmitoyl-CoA) 4.2e-05 M
Ovis aries: carnitine O-palmitoyltransferase (EC 2.3.1.21), Q7YQR7. Source: Cloning and expression of the liver and muscle isoforms of ovine carnitine palmitoyltransferase 1: residues within the N-terminus of the muscle isoform influence the kinetic properties of the enzyme (PMID 12662154).
  Palmitoyl-CoA + L-Carnitine => L-Palmitoylcarnitine + Coenzyme A; tissue liver; recombinant; pH 7, 30 °C; Km(Palmitoyl-CoA) 3.74e-05 ± 1.2e-06 M, Km(L-Carnitine) 0.0002151 ± 8.6e-06 M
  L-Carnitine + Palmitoyl-CoA => L-Palmitoylcarnitine + Coenzyme A; tissue liver; inhibited by Malonyl-CoA
Ovis aries: carnitine O-palmitoyltransferase (EC 2.3.1.21), CPTIB (Q8SPI7). Source: Cloning and expression of the liver and muscle isoforms of ovine carnitine palmitoyltransferase 1: residues within the N-terminus of the muscle isoform influence the kinetic properties of the enzyme (PMID 12662154).
  Palmitoyl-CoA + L-Carnitine => Coenzyme A + L-Palmitoylcarnitine; tissue muscle; recombinant; pH 7, 30 °C; Km(L-Carnitine) 0.0005604 ± 3.51e-05 M, Km(Palmitoyl-CoA) 6.76e-05 ± 2.5e-06 M
  L-Carnitine + Palmitoyl-CoA => Coenzyme A + L-Palmitoylcarnitine; tissue muscle; inhibited by Malonyl-CoA
Ovis aries: carnitine O-palmitoyltransferase (EC 2.3.1.21), CPTIB (Q8SPI7), Cpt1b (Q63704). Source: Cloning and expression of the liver and muscle isoforms of ovine carnitine palmitoyltransferase 1: residues within the N-terminus of the muscle isoform influence the kinetic properties of the enzyme (PMID 12662154).
  L-Carnitine + Palmitoyl-CoA => L-Palmitoylcarnitine + Coenzyme A; tissue liver; recombinant; pH 7, 30 °C; Km(L-Carnitine) 0.0007851 ± 1.58e-05 M, Km(Palmitoyl-CoA) 3e-05 ± 7e-07 M
  L-Carnitine + Palmitoyl-CoA => L-Palmitoylcarnitine + Coenzyme A; tissue liver; inhibited by Malonyl-CoA
Rattus norvegicus: carnitine O-palmitoyltransferase (EC 2.3.1.21).
  Palmitoyl-CoA + L-Carnitine => Coenzyme A + L-Palmitoylcarnitine; rate law Michaelis-Menten; pH 7.4, 30 °C; concentration(L-Carnitine) 0 to 0.0004 M, concentration(unknown compound) 0.2 to 0.5 mg/ml, Km(L-Carnitine) 3.2e-05 ± 1.4e-06 M, concentration(Palmitoyl-CoA) 5e-05 M
  Palmitoyl-CoA + L-Carnitine => Coenzyme A + L-Palmitoylcarnitine; rate law Michaelis-Menten; pH 7.4, 30 °C; Km(L-Carnitine) 0.000197 ± 2.5e-05 M, concentration(L-Carnitine) 0 to 0.0004 M, concentration(Palmitoyl-CoA) 5e-05 M, concentration(unknown compound) 0.2 to 0.5 mg/ml
  Palmitoyl-CoA + L-Carnitine => Coenzyme A + L-Palmitoylcarnitine; rate law Michaelis-Menten; pH 7.4, 30 °C; Km(L-Carnitine) 0.000507 ± 5.6e-05 M, concentration(Palmitoyl-CoA) 5e-05 M, concentration(L-Carnitine) 0 to 0.0004 M, concentration(unknown compound) 0.2 to 0.5 mg/ml
  Palmitoyl-CoA + L-Carnitine => Coenzyme A + L-Palmitoylcarnitine; rate law Michaelis-Menten; pH 7.4, 30 °C; concentration(L-Carnitine) 2.5e-05 to 0.003 M, concentration(unknown compound) 0.2 to 0.5 mg/ml, Km(L-Carnitine) 0.00053 M, concentration(Palmitoyl-CoA) 5e-05 M
  Palmitoyl-CoA + L-Carnitine => L-Palmitoylcarnitine + Coenzyme A; rate law Michaelis-Menten; pH 7.4, 30 °C; concentration(Palmitoyl-CoA) 0 to 0.00012 M, concentration(L-Carnitine) 0.0002 M, Km(Palmitoyl-CoA) 3e-05 to 6e-05 M, concentration(unknown compound) 0.2 to 0.5 mg/ml
  Palmitoyl-CoA + L-Carnitine => L-Palmitoylcarnitine + Coenzyme A; rate law Michaelis-Menten; pH 7.4, 30 °C; concentration(unknown compound) 0.2 to 0.5 mg/ml, concentration(Palmitoyl-CoA) 0 to 0.0002 M, Km(Palmitoyl-CoA) 3e-05 to 6e-05 M, concentration(L-Carnitine) 0.0002 M
  L-Carnitine + Palmitoyl-CoA => Coenzyme A + L-Palmitoylcarnitine; rate law Michaelis-Menten; 37 °C; Km(Palmitoyl-CoA) 1.862e-05 ± 4.27e-06 M, Vmax 1.462e-07 ± 1.1e-08 mol s^-1 g^-1, concentration(L-Carnitine) 0.00124 M, concentration(Palmitoyl-CoA) 0 to 0.0001 M
  L-Carnitine + Palmitoyl-CoA => L-Palmitoylcarnitine + Coenzyme A; rate law Michaelis-Menten; 37 °C; concentration(Palmitoyl-CoA) 0 to 0.0001 M, Km(Palmitoyl-CoA) 2.972e-05 ± 6.55e-06 M, concentration(L-Carnitine) 0.00124 M, Vmax 1.837e-07 ± 1.583e-08 mol s^-1 g^-1
  Palmitoyl-CoA + L-Carnitine => L-Palmitoylcarnitine + Coenzyme A; rate law Michaelis-Menten; 37 °C; concentration(Palmitoyl-CoA) 0.0001 M, Km(L-Carnitine) 0.00207 ± 0.00057 M, concentration(L-Carnitine) 0 to 0.00124 M, Vmax 2.768e-07 ± 2.467e-08 mol s^-1 g^-1
  Palmitoyl-CoA + L-Carnitine => L-Palmitoylcarnitine + Coenzyme A; rate law Michaelis-Menten; 37 °C; concentration(L-Carnitine) 0 to 0.00124 M, Vmax 2.612e-07 ± 1.583e-08 mol s^-1 g^-1, Km(L-Carnitine) 0.00148 ± 0.00031 M, concentration(Palmitoyl-CoA) 0.0001 M
  L-Carnitine + Palmitoyl-CoA => L-Palmitoylcarnitine + Coenzyme A; rate law Inhibition; 37 °C; concentration(L-Carnitine) 0.00124 M, concentration(Palmitoyl-CoA) 0.0001 M, Ki(Palmitate) 0.0003245 M
  L-Carnitine + Palmitoyl-CoA => Coenzyme A + L-Palmitoylcarnitine; rate law Inhibition; 37 °C; concentration(Palmitoyl-CoA) 0.0001 M, Ki(Palmitate) 2.47e-05 M, concentration(L-Carnitine) 0.00124 M
Rattus norvegicus: carnitine O-palmitoyltransferase (EC 2.3.1.21), Cpt2 (P18886). Source: Identification by mutagenesis of a conserved glutamate (Glu487) residue important for catalytic activity in rat liver carnitine palmitoyltransferase II (PMID 12200419).
  Palmitoyl-CoA + L-Carnitine => Coenzyme A + L-Palmitoylcarnitine; tissue liver; recombinant; pH 7, 30 °C; Vmax 3.127e-06 mol s^-1 g^-1, Km(L-Carnitine) 6.37e-05 M, concentration(Palmitoyl-CoA) 0.0001111 M, concentration(L-Carnitine) 1.11e-05 to 0.0004717 M
  Palmitoyl-CoA + L-Carnitine => L-Palmitoylcarnitine + Coenzyme A; tissue liver; recombinant; pH 7, 30 °C; concentration(L-Carnitine) 0.0002 M, concentration(Palmitoyl-CoA) 2.8e-06 to 0.0002222 M, Km(Palmitoyl-CoA) 8.19e-05 M, Vmax 6.595e-06 mol s^-1 g^-1
  Palmitoyl-CoA + L-Carnitine => L-Palmitoylcarnitine + Coenzyme A; tissue liver; Km(L-Carnitine) 0.0001056 M, concentration(Palmitoyl-CoA) 0.0001111 M, Vmax 2.312e-06 mol s^-1 g^-1, concentration(L-Carnitine) 1.11e-05 to 0.0004717 M
  L-Carnitine + Palmitoyl-CoA => L-Palmitoylcarnitine + Coenzyme A; tissue liver; concentration(Palmitoyl-CoA) 2.8e-06 to 0.0002222 M, Vmax 1.903e-06 mol s^-1 g^-1, Km(Palmitoyl-CoA) 1.99e-05 M, concentration(L-Carnitine) 0.0002 M
  L-Carnitine + Palmitoyl-CoA => Coenzyme A + L-Palmitoylcarnitine; tissue liver; Km(L-Carnitine) 0.0001114 M, concentration(L-Carnitine) 1.11e-05 to 0.0004717 M, Vmax 1.292e-06 mol s^-1 g^-1, concentration(Palmitoyl-CoA) 0.0001111 M
  L-Carnitine + Palmitoyl-CoA => L-Palmitoylcarnitine + Coenzyme A; tissue liver; Km(Palmitoyl-CoA) 8.8e-06 M, concentration(L-Carnitine) 0.0002 M, concentration(Palmitoyl-CoA) 2.8e-06 to 0.0002222 M, Vmax 8.833e-07 mol s^-1 g^-1
Rattus norvegicus: carnitine O-palmitoyltransferase (EC 2.3.1.21), Cpt1a (P32198). Source: A single amino acid change (substitution of glutamate 3 with alanine) in the N-terminal region of rat liver carnitine palmitoyltransferase I abolishes malonyl-CoA inhibition and high affinity binding (PMID 10092622).
  Palmitoyl-CoA + L-Carnitine => Coenzyme A + L-Palmitoylcarnitine; tissue liver; inhibited by Malonyl-CoA; concentration(L-Carnitine) 0.0002 M, IC50(Malonyl-CoA) 2e-06 ± 2e-07 M, concentration(Enzyme) 0.212 mg/ml, specific enz. activity 1.3e-07 ± 8.333e-09 mol s^-1 g^-1, concentration(Malonyl-CoA) 1e-06 to 5e-06 M, concentration(Palmitoyl-CoA) 1.25e-05 to 0.0001 M
  L-Carnitine + Palmitoyl-CoA => L-Palmitoylcarnitine + Coenzyme A; tissue liver; inhibited by Malonyl-CoA; IC50(Malonyl-CoA) 2e-06 ± 2e-07 M, specific enz. activity 9.167e-08 ± 8.333e-09 mol s^-1 g^-1, concentration(L-Carnitine) 0.0002 M, concentration(Palmitoyl-CoA) 1.25e-05 to 0.0001 M, concentration(Malonyl-CoA) 0 to 0.0002 M
  Palmitoyl-CoA + L-Carnitine => Coenzyme A + L-Palmitoylcarnitine; tissue liver; inhibited by Malonyl-CoA; IC50(Malonyl-CoA) 2.5e-05 ± 3e-06 M, specific enz. activity 8.5e-08 ± 8.333e-09 mol s^-1 g^-1, concentration(L-Carnitine) 0.0002 M, concentration(Malonyl-CoA) 0 to 0.0002 M, concentration(Palmitoyl-CoA) 1.25e-05 to 0.0001 M
  L-Carnitine + Palmitoyl-CoA => Coenzyme A + L-Palmitoylcarnitine; tissue liver; inhibited by Malonyl-CoA; IC50(Malonyl-CoA) 0.0002 ± 2e-05 M, concentration(Palmitoyl-CoA) 1.25e-05 to 0.0001 M, concentration(L-Carnitine) 0.0002 M, concentration(Enzyme) 0.236 mg/ml, specific enz. activity 9.167e-08 ± 8.333e-09 mol s^-1 g^-1, concentration(Malonyl-CoA) 0 to 0.0002 M
  L-Carnitine + Palmitoyl-CoA => L-Palmitoylcarnitine + Coenzyme A; tissue liver; inhibited by Malonyl-CoA; concentration(L-Carnitine) 0.0002 M, IC50(Malonyl-CoA) 0.000197 ± 2e-05 M, concentration(Palmitoyl-CoA) 1.25e-05 to 0.0001 M, concentration(Malonyl-CoA) 0 to 0.0002 M, specific enz. activity 7.833e-08 ± 1.167e-08 mol s^-1 g^-1
  Palmitoyl-CoA + L-Carnitine => L-Palmitoylcarnitine + Coenzyme A; tissue liver; inhibited by Malonyl-CoA; IC50(Malonyl-CoA) 0.00021 ± 2e-05 M, specific enz. activity 7.833e-08 ± 1.167e-08 mol s^-1 g^-1, concentration(L-Carnitine) 0.0002 M, concentration(Palmitoyl-CoA) 1.25e-05 to 0.0001 M, concentration(Malonyl-CoA) 0 to 0.0002 M
  L-Carnitine + Palmitoyl-CoA => L-Palmitoylcarnitine + Coenzyme A; tissue liver; rate law Michaelis-Menten; recombinant; pH 7, 30 °C; concentration(unknown compound) 0.3 mg/ml, Km(L-Carnitine) 4.5e-05 M, Vmax 2.1e-07 mol s^-1 g^-1, concentration(Palmitoyl-CoA) 5e-05 M, concentration(L-Carnitine) 0 to 0.001 M
  L-Carnitine + Palmitoyl-CoA => Coenzyme A + L-Palmitoylcarnitine; tissue liver; concentration(L-Carnitine) 0 to 0.001 M, concentration(Enzyme) 0.3 mg/ml, concentration(Palmitoyl-CoA) 5e-05 M, Vmax 1.383e-07 M s^-1 g^-1, Km(L-Carnitine) 7.45e-05 M
  Palmitoyl-CoA + L-Carnitine => Coenzyme A + L-Palmitoylcarnitine; tissue liver; cofactor Bovine serum albumin; concentration(BSA) 0 to 0.0001 M, concentration(Enzyme) 0.3 mg/ml, Vmax 3.883e-07 M s^-1 g^-1, concentration(L-Carnitine) 0.0002 M, concentration(Palmitoyl-CoA) 0 to 0.0006 M, Km(Palmitoyl-CoA) 6.94e-05 M
  Palmitoyl-CoA + L-Carnitine => L-Palmitoylcarnitine + Coenzyme A; tissue liver; cofactor Bovine serum albumin; rate law Michaelis-Menten; recombinant; pH 7, 30 °C; concentration(unknown compound) 0.3 mg/ml, Vmax 6.917e-07 M s^-1 g^-1, Km(Palmitoyl-CoA) 0.000104 M, concentration(Bovine serum albumin) 0 to 0.0001 M, concentration(L-Carnitine) 0.0002 M, concentration(Palmitoyl-CoA) 0 to 0.0006 M
Rattus norvegicus: carnitine O-palmitoyltransferase (EC 2.3.1.21), Cpt1a (P32198). Source: Use of six chimeric proteins to investigate the role of intramolecular interactions in determining the kinetics of carnitine palmitoyltransferase I isoforms (PMID 10766754).
  Palmitoyl-CoA + L-Carnitine => L-Palmitoylcarnitine + Coenzyme A; tissue liver; rate law Michaelis-Menten; recombinant; pH 7, 30 °C; Km(Palmitoyl-CoA) 4.6e-05 ± 5.1e-06 M, concentration(L-Carnitine) 0.0005 M, Vmax 1.377e-07 ± 1.383e-08 mol s^-1 g^-1
  Palmitoyl-CoA + L-Carnitine => Coenzyme A + L-Palmitoylcarnitine; tissue liver; rate law Michaelis-Menten; recombinant; pH 7, 30 °C; concentration(Palmitoyl-CoA) 0.000135 M, Vmax 1.395e-07 ± 1.8e-08 mol s^-1 g^-1, Km(L-Carnitine) 0.000153 ± 1.1e-05 M
  Palmitoyl-CoA + L-Carnitine => Coenzyme A + L-Palmitoylcarnitine; tissue liver; inhibited by Malonyl-CoA; concentration(Palmitoyl-CoA) 3.5e-05 M, IC50(Malonyl-CoA) 3.84e-05 ± 2.2e-06 M, concentration(L-Carnitine) 0.0005 M
Rattus norvegicus: carnitine O-palmitoyltransferase (EC 2.3.1.21), Cpt1a (P32198). Source: Identification by Mutagenesis of Conserved Arginine and Tryptophan Residues in Rat Liver Carnitine Palmitoyltransferase I Important for Catalytic Activity (PMID 10801831).
  L-Carnitine + Palmitoyl-CoA => Coenzyme A + L-Palmitoylcarnitine; tissue liver; rate law Michaelis-Menten; recombinant; pH 7, 30 °C; concentration(L-Carnitine) 0 to 0.001 M, Km(L-Carnitine) 0.0001003 M, Vmax 3.333e-07 mol s^-1 g^-1
  L-Carnitine + Palmitoyl-CoA => Coenzyme A + L-Palmitoylcarnitine; tissue liver; Vmax 2.383e-08 mol s^-1 g^-1, concentration(L-Carnitine) 0 to 0.001 M, Km(L-Carnitine) 7.95e-05 M
  Palmitoyl-CoA + L-Carnitine => L-Palmitoylcarnitine + Coenzyme A; tissue liver; concentration(L-Carnitine) 0 to 0.001 M, Vmax 4.4e-08 mol s^-1 g^-1, Km(L-Carnitine) 0.0001213 M
  L-Carnitine + Palmitoyl-CoA => L-Palmitoylcarnitine + Coenzyme A; tissue liver; concentration(L-Carnitine) 0 to 0.001 M, Vmax 2e-08 mol s^-1 g^-1, Km(L-Carnitine) 0.0001141 M
  Palmitoyl-CoA + L-Carnitine => Coenzyme A + L-Palmitoylcarnitine; tissue liver; Vmax 1.73e-07 mol s^-1 g^-1, Km(L-Carnitine) 0.0002358 M, concentration(L-Carnitine) 0 to 0.001 M
  L-Carnitine + Palmitoyl-CoA => Coenzyme A + L-Palmitoylcarnitine; tissue liver; Vmax 3e-08 mol s^-1 g^-1, Km(L-Carnitine) 0.0004194 M, concentration(L-Carnitine) 0 to 0.001 M
  Palmitoyl-CoA + L-Carnitine => L-Palmitoylcarnitine + Coenzyme A; tissue liver; rate law Michaelis-Menten; recombinant; pH 7, 30 °C; Vmax 8.205e-07 mol s^-1 g^-1, concentration(Palmitoyl-CoA) 0 to 0.0005 M, Km(Palmitoyl-CoA) 4.305e-05 M
  Palmitoyl-CoA + L-Carnitine => L-Palmitoylcarnitine + Coenzyme A; tissue liver; Vmax 4.2e-08 mol s^-1 g^-1, concentration(Palmitoyl-CoA) 0 to 0.0005 M, Km(Palmitoyl-CoA) 2.29e-05 M
  L-Carnitine + Palmitoyl-CoA => Coenzyme A + L-Palmitoylcarnitine; tissue liver; Km(Palmitoyl-CoA) 2.07e-05 M, concentration(Palmitoyl-CoA) 0 to 0.0005 M, Vmax 6.65e-08 mol s^-1 g^-1
  Palmitoyl-CoA + L-Carnitine => Coenzyme A + L-Palmitoylcarnitine; tissue liver; concentration(Palmitoyl-CoA) 0 to 0.0005 M, Km(Palmitoyl-CoA) 3.74e-06 M, Vmax 1.883e-08 mol s^-1 g^-1
  L-Carnitine + Palmitoyl-CoA => L-Palmitoylcarnitine + Coenzyme A; tissue liver; concentration(Palmitoyl-CoA) 0 to 0.0005 M, Vmax 2.498e-07 mol s^-1 g^-1, Km(Palmitoyl-CoA) 2.953e-05 M
  L-Carnitine + Palmitoyl-CoA => Coenzyme A + L-Palmitoylcarnitine; tissue liver; Km(Palmitoyl-CoA) 1.158e-05 M, Vmax 2.05e-08 mol s^-1 g^-1, concentration(Palmitoyl-CoA) 0 to 0.0005 M
Rattus norvegicus: carnitine O-palmitoyltransferase (EC 2.3.1.21), Cpt1a (P32198). Source: Identification of positive and negative determinants of malonyl-CoA sensitivity and carnitine affinity within the amino termini of rat liver- and muscle-type carnitine palmitoyltransferase I (PMID 10969089).
  Palmitoyl-CoA + L-Carnitine => L-Palmitoylcarnitine + Coenzyme A; tissue liver; specific enz. activity 3.417e-09 ± 3.611e-10 mol s^-1 g^-1, Km(L-Carnitine) 0.000211 ± 1e-05 M, concentration(Palmitoyl-CoA) 0.000135 M
  Palmitoyl-CoA + L-Carnitine => L-Palmitoylcarnitine + Coenzyme A; tissue liver; concentration(Palmitoyl-CoA) 0.000135 M, Km(L-Carnitine) 0.000227 ± 1.7e-05 M, specific enz. activity 3.861e-09 ± 2.778e-10 mol s^-1 g^-1
  Palmitoyl-CoA + L-Carnitine => L-Palmitoylcarnitine + Coenzyme A; tissue liver; concentration(Palmitoyl-CoA) 0.000135 M, specific enz. activity 8.333e-10 ± 1.389e-10 mol s^-1 g^-1, Km(L-Carnitine) 0.000483 ± 3.9e-05 M
  L-Carnitine + Palmitoyl-CoA => Coenzyme A + L-Palmitoylcarnitine; tissue liver; concentration(Palmitoyl-CoA) 0.000135 M, Km(L-Carnitine) 0.000259 ± 2e-05 M, specific enz. activity 2.083e-09 ± 2.778e-10 mol s^-1 g^-1
  Palmitoyl-CoA + L-Carnitine => Coenzyme A + L-Palmitoylcarnitine; tissue liver; Km(L-Carnitine) 0.000232 ± 7e-06 M, concentration(Palmitoyl-CoA) 0.000135 M, specific enz. activity 3.028e-09 ± 3.333e-10 mol s^-1 g^-1
  Palmitoyl-CoA + L-Carnitine => Coenzyme A + L-Palmitoylcarnitine; tissue liver; concentration(Palmitoyl-CoA) 0.000135 M, specific enz. activity 2.5e-09 ± 1.111e-10 mol s^-1 g^-1, Km(L-Carnitine) 0.000232 ± 2.1e-05 M
  Palmitoyl-CoA + L-Carnitine => Coenzyme A + L-Palmitoylcarnitine; tissue liver; Km(L-Carnitine) 0.000215 ± 1e-05 M, specific enz. activity 3.806e-09 ± 3.056e-10 mol s^-1 g^-1, concentration(Palmitoyl-CoA) 0.000135 M
  Palmitoyl-CoA + L-Carnitine => Coenzyme A + L-Palmitoylcarnitine; tissue liver; inhibited by Malonyl-CoA; Ki(Malonyl-CoA) 3.81e-05 to 4.21e-05 M, concentration(Malonyl-CoA) 0 to 0.000175 M, concentration(L-Carnitine) 0.0005 M, specific enz. activity 3.417e-09 ± 3.611e-10 mol s^-1 g^-1, IC50(Malonyl-CoA) 0.000199 ± 8e-06 M, concentration(Palmitoyl-CoA) 3.5e-05 M
  Palmitoyl-CoA + L-Carnitine => L-Palmitoylcarnitine + Coenzyme A; tissue liver; inhibited by Malonyl-CoA; IC50(Malonyl-CoA) 0.000176 ± 1.6e-05 M, concentration(L-Carnitine) 0.0005 M, concentration(Palmitoyl-CoA) 3.5e-05 M, specific enz. activity 3.861e-09 ± 2.778e-10 mol s^-1 g^-1
  L-Carnitine + Palmitoyl-CoA => Coenzyme A + L-Palmitoylcarnitine; tissue liver; inhibited by Malonyl-CoA; concentration(Palmitoyl-CoA) 3.5e-05 M, IC50(Malonyl-CoA) 6.9e-05 ± 1e-06 M, concentration(Malonyl-CoA) 0 to 7e-05 M, Ki(Malonyl-CoA) 2.5e-05 to 3.51e-05 M, concentration(L-Carnitine) 0.0005 M, specific enz. activity 8.333e-10 ± 1.389e-10 mol s^-1 g^-1
  L-Carnitine + Palmitoyl-CoA => Coenzyme A + L-Palmitoylcarnitine; tissue liver; inhibited by Malonyl-CoA; Ki(Malonyl-CoA) 3e-07 to 5e-07 M, specific enz. activity 2.083e-09 ± 2.778e-10 mol s^-1 g^-1, concentration(L-Carnitine) 0.0005 M, concentration(Palmitoyl-CoA) 2e-05 to 7e-05 M, IC50(Malonyl-CoA) 1.1e-06 ± 1e-07 M
  L-Carnitine + Palmitoyl-CoA => Coenzyme A + L-Palmitoylcarnitine; tissue liver; inhibited by Malonyl-CoA; specific enz. activity 3.028e-09 ± 3.333e-10 mol s^-1 g^-1, concentration(L-Carnitine) 0.0005 M, concentration(Palmitoyl-CoA) 3.5e-05 M, IC50(Malonyl-CoA) 3e-06 ± 3e-07 M
  L-Carnitine + Palmitoyl-CoA => L-Palmitoylcarnitine + Coenzyme A; tissue liver; inhibited by Malonyl-CoA; concentration(L-Carnitine) 0.0005 M, concentration(Palmitoyl-CoA) 3.5e-05 M, IC50(Malonyl-CoA) 0.00013 ± 1.2e-05 M, specific enz. activity 2.5e-09 ± 1.111e-10 mol s^-1 g^-1
  L-Carnitine + Palmitoyl-CoA => Coenzyme A + L-Palmitoylcarnitine; tissue liver; inhibited by Malonyl-CoA; specific enz. activity 3.806e-09 ± 3.056e-10 mol s^-1 g^-1, concentration(L-Carnitine) 0.0005 M, concentration(Palmitoyl-CoA) 3.5e-05 M, IC50(Malonyl-CoA) 0.00018 ± 7e-06 M
  Palmitoyl-CoA + L-Carnitine => Coenzyme A + L-Palmitoylcarnitine; tissue liver; Km(Palmitoyl-CoA) 7.86e-05 ± 7.2e-06 M, concentration(L-Carnitine) 0.0005 M, specific enz. activity 3.417e-09 ± 3.611e-10 mol s^-1 g^-1
  Palmitoyl-CoA + L-Carnitine => Coenzyme A + L-Palmitoylcarnitine; tissue liver; specific enz. activity 3.861e-09 ± 2.778e-10 mol s^-1 g^-1, concentration(L-Carnitine) 0.0005 M, Km(Palmitoyl-CoA) 8.15e-05 ± 1e-05 M
  Palmitoyl-CoA + L-Carnitine => Coenzyme A + L-Palmitoylcarnitine; tissue liver; concentration(L-Carnitine) 0.0005 M, specific enz. activity 8.333e-10 ± 1.389e-10 mol s^-1 g^-1, Km(Palmitoyl-CoA) 3.52e-05 ± 3e-07 M
  L-Carnitine + Palmitoyl-CoA => Coenzyme A + L-Palmitoylcarnitine; tissue liver; specific enz. activity 2.083e-09 ± 2.778e-10 mol s^-1 g^-1, concentration(L-Carnitine) 0.0005 M, Km(Palmitoyl-CoA) 7.42e-05 ± 3.9e-06 M
  L-Carnitine + Palmitoyl-CoA => L-Palmitoylcarnitine + Coenzyme A; tissue liver; concentration(L-Carnitine) 0.0005 M, specific enz. activity 3.028e-09 ± 3.333e-10 mol s^-1 g^-1, Km(Palmitoyl-CoA) 9.92e-05 ± 1e-06 M
  L-Carnitine + Palmitoyl-CoA => Coenzyme A + L-Palmitoylcarnitine; tissue liver; Km(Palmitoyl-CoA) 5.77e-05 ± 2.4e-06 M, concentration(L-Carnitine) 0.0005 M, specific enz. activity 2.5e-09 ± 1.111e-10 mol s^-1 g^-1
  L-Carnitine + Palmitoyl-CoA => Coenzyme A + L-Palmitoylcarnitine; tissue liver; concentration(L-Carnitine) 0.0005 M, Km(Palmitoyl-CoA) 8.69e-05 ± 5.2e-06 M, specific enz. activity 3.806e-09 ± 3.056e-10 mol s^-1 g^-1
Rattus norvegicus: carnitine O-palmitoyltransferase (EC 2.3.1.21), Cpt1a (P32198). Source: Pig liver carnitine palmitoyltransferase. Chimera studies show that both the N- and C-terminal regions of the enzyme are important for the unusual high malonyl-CoA sensitivity (PMID 11790778).
  Palmitoyl-CoA + L-Carnitine => Coenzyme A + L-Palmitoylcarnitine; tissue liver; recombinant; pH 7, 30 °C; Km(Palmitoyl-CoA) 4.3e-05 M, concentration(Palmitoyl-CoA) 8e-05 M, Km(L-Carnitine) 0.0001003 M, specific enz. activity 1.3e-07 ± 8.333e-09 mol s^-1 g^-1, concentration(L-Carnitine) 0.2 M
  Palmitoyl-CoA + L-Carnitine => L-Palmitoylcarnitine + Coenzyme A; tissue liver; specific enz. activity 1.183e-07 ± 2e-08 mol s^-1 g^-1, concentration(Palmitoyl-CoA) 8e-05 M, concentration(L-Carnitine) 0.2 M, Km(L-Carnitine) 0.0001476 ± 3.36e-05 M, Km(Palmitoyl-CoA) 3.15e-05 ± 4.1e-06 M
  L-Carnitine + Palmitoyl-CoA => L-Palmitoylcarnitine + Coenzyme A; tissue liver; concentration(Palmitoyl-CoA) 8e-05 M, Km(Palmitoyl-CoA) 6e-05 ± 1.2e-05 M, specific enz. activity 9.167e-08 ± 8.333e-09 mol s^-1 g^-1, Km(L-Carnitine) 0.000107 ± 3.55e-05 M, concentration(L-Carnitine) 0.2 M
  Palmitoyl-CoA + L-Carnitine => Coenzyme A + L-Palmitoylcarnitine; tissue liver; specific enz. activity 8e-08 ± 8.333e-09 mol s^-1 g^-1, Km(L-Carnitine) 0.000111 ± 2.9e-05 M, Km(Palmitoyl-CoA) 4.33e-05 ± 8e-06 M, concentration(Palmitoyl-CoA) 8e-05 M, concentration(L-Carnitine) 0.2 M
  L-Carnitine + Palmitoyl-CoA => L-Palmitoylcarnitine + Coenzyme A; tissue liver; Km(L-Carnitine) 0.0001107 ± 2.8e-05 M, Km(Palmitoyl-CoA) 4.51e-05 ± 9e-06 M, specific enz. activity 1.083e-07 ± 1.167e-08 mol s^-1 g^-1, concentration(Palmitoyl-CoA) 8e-05 M, concentration(L-Carnitine) 0.2 M
  Palmitoyl-CoA + L-Carnitine => L-Palmitoylcarnitine + Coenzyme A; tissue liver; Km(L-Carnitine) 0.0001236 ± 9.3e-06 M, concentration(Palmitoyl-CoA) 8e-05 M, Km(Palmitoyl-CoA) 4.97e-05 ± 6.2e-06 M, concentration(L-Carnitine) 0.2 M, specific enz. activity 1.417e-07 ± 1e-08 mol s^-1 g^-1
  Palmitoyl-CoA + L-Carnitine => Coenzyme A + L-Palmitoylcarnitine; tissue liver; specific enz. activity 1.45e-07 ± 2e-08 mol s^-1 g^-1, Km(Palmitoyl-CoA) 4.74e-05 ± 5.3e-06 M, Km(L-Carnitine) 0.0001017 ± 8.7e-06 M, concentration(L-Carnitine) 0.2 M, concentration(Palmitoyl-CoA) 8e-05 M
Rattus norvegicus: carnitine O-palmitoyltransferase (EC 2.3.1.21), Cpt1a (P32198). Source: The extreme C terminus of rat liver carnitine palmitoyltransferase I is not involved in malonyl-CoA sensitivity but in initial protein folding (PMID 12351641).
  Palmitoyl-CoA + L-Carnitine => L-Palmitoylcarnitine + Coenzyme A; tissue liver; rate law Michaelis-Menten; recombinant; pH 7, 30 °C; concentration(Palmitoyl-CoA) 0.0006 M, concentration(L-Carnitine) 5e-06 to 0.0008 M, concentration(unknown compound) 0.1 mg/ml, Km(L-Carnitine) 0.000102 ± 1.4e-05 M, Vmax 6.715e-07 ± 4.55e-08 mol s^-1 g^-1
  Palmitoyl-CoA + L-Carnitine => L-Palmitoylcarnitine + Coenzyme A; tissue liver; cofactor Bovine serum albumin; rate law Michaelis-Menten; recombinant; pH 7, 30 °C; Km(Palmitoyl-CoA) 4.12e-05 ± 1.11e-05 M, concentration(unknown compound) 0.1 mg/ml, concentration(Bovine serum albumin) 1.5e-06 to 0.00015 M, concentration(L-Carnitine) 0.0002 M, concentration(Palmitoyl-CoA) 1e-05 to 0.0009 M, Vmax 5.053e-07 ± 1.145e-07 mol s^-1 g^-1
  L-Carnitine + Palmitoyl-CoA => Coenzyme A + L-Palmitoylcarnitine; tissue liver; Vmax 6.953e-07 ± 9.45e-08 mol s^-1 g^-1, concentration(Enzyme) 0.1 mg/ml, concentration(L-Carnitine) 5e-06 to 0.0008 M, Km(L-Carnitine) 0.000113 ± 6e-06 M, concentration(Palmitoyl-CoA) 0.0006 M
  Palmitoyl-CoA + L-Carnitine => Coenzyme A + L-Palmitoylcarnitine; tissue liver; cofactor Bovine serum albumin; Km(Palmitoyl-CoA) 4.41e-05 ± 1.7e-06 M, concentration(L-Carnitine) 0.0002 M, Vmax 5.197e-07 ± 1.033e-08 mol s^-1 g^-1, concentration(BSA) 1.5e-06 to 0.00015 M, concentration(Palmitoyl-CoA) 1e-05 to 0.0009 M, concentration(Enzyme) 0.1 mg/ml
  Palmitoyl-CoA + L-Carnitine => Coenzyme A + L-Palmitoylcarnitine; tissue liver; concentration(Palmitoyl-CoA) 0.0006 M, concentration(L-Carnitine) 5e-06 to 0.0008 M, Km(L-Carnitine) 0.000111 ± 1.8e-05 M, concentration(Enzyme) 0.1 mg/ml, Vmax 8.578e-07 ± 1.198e-07 mol s^-1 g^-1
  Palmitoyl-CoA + L-Carnitine => L-Palmitoylcarnitine + Coenzyme A; tissue liver; cofactor Bovine serum albumin; Vmax 5.035e-07 ± 1.123e-07 mol s^-1 g^-1, Km(Palmitoyl-CoA) 5.39e-05 ± 4.1e-06 M, concentration(BSA) 1.5e-06 to 0.00015 M, concentration(L-Carnitine) 0.0002 M, concentration(Enzyme) 0.1 mg/ml, concentration(Palmitoyl-CoA) 1e-05 to 0.0009 M
  L-Carnitine + Palmitoyl-CoA => L-Palmitoylcarnitine + Coenzyme A; tissue liver; inhibited by Malonyl-CoA; concentration(L-Carnitine) 0.0002 M, concentration(Enzyme) 0.1 mg/ml, concentration(Palmitoyl-CoA) 8e-05 M, concentration(Malonyl-CoA) 1e-08 to 0.00015 M, specific enz. activity 5.633e-08 ± 1e-09 mol s^-1 g^-1, IC50(Malonyl-CoA) 5.3e-07 ± 1.3e-07 M
  L-Carnitine + Palmitoyl-CoA => Coenzyme A + L-Palmitoylcarnitine; tissue liver; inhibited by Malonyl-CoA; concentration(Malonyl-CoA) 1e-08 to 0.00015 M, concentration(Enzyme) 0.1 mg/ml, concentration(L-Carnitine) 0.0002 M, IC50(Malonyl-CoA) 5e-07 ± 1.5e-07 M, specific enz. activity 5.417e-08 ± 1.667e-09 mol s^-1 g^-1, concentration(Palmitoyl-CoA) 8e-05 M
  L-Carnitine + Palmitoyl-CoA => L-Palmitoylcarnitine + Coenzyme A; tissue liver; inhibited by Malonyl-CoA; specific enz. activity 5.55e-08 ± 5.167e-09 mol s^-1 g^-1, concentration(Malonyl-CoA) 1e-08 to 0.00015 M, concentration(L-Carnitine) 0.0002 M, IC50(Malonyl-CoA) 5.5e-07 ± 8e-08 M, concentration(Palmitoyl-CoA) 8e-05 M, concentration(Enzyme) 0.1 mg/ml